Measuring Oncogenic Signaling Pathways in Cancer with PET: An Emerging Paradigm from Studies in Castration Resistant Prostate Cancer
Measuring Oncogenic Signaling Pathways in Cancer with PET: An Emerging Paradigm from Studies in Castration Resistant Prostate Cancer. Michael J. Evans. Cancer Discov. ;2(11):985-994. PMC3508522, F3

A schematic representation of the relationship between AR activity and PSMA expression, and the strategy to exploit this relationship for PET imaging. Several reports have shown that PSMA is an androgen repressed gene, and that AR inhibition elevates PSMA expression. ChIP-Seq data has shown AR to bind the PSMA gene, advancing the putative mechanism outlined in this figure.
